# Phospholipase ABHD3 (gene ABHD3, UniProt Q8WU67, HMDBP12171); also called Abhydrolase domain-containing protein 3

Organism: Homo sapiens
EC: 3.1.1.32, 3.1.1.4
Specific function: Phospholipase that may play a role in phospholipids remodeling. May selectively cleave myristate (C14)-containing phosphatidylcholines through its predominant phospholipase 1 activity, cleaving preferentially acyl groups in sn1 position. In parallel, may have a minor phospholipase 2 activity acting on acyl groups in position sn2. In addition to (C14)-containing phosphatidylcholines, may also act on other medium-chain-containing and oxidatively truncated phospholipids.
Domains: Abhydrolase_1 (PF00561)

## Associated metabolites
1-O-Hexadecyl-sn-glycero-3-phosphocholine

## Gene Ontology
Biological process: cellular lipid metabolic process; medium-chain fatty acid catabolic process; phosphatidylcholine biosynthetic process; medium-chain fatty acid biosynthetic process; phosphatidylcholine metabolic process
Cellular component: integral to membrane; plasma membrane
Molecular function: acylglycerol lipase activity; 1-acyl-2-lysophosphatidylserine acylhydrolase activity; phosphatidylcholine 1-acylhydrolase activity; phosphatidylserine 1-acylhydrolase activity; phospholipase A2 activity; acetylesterase activity; short-chain carboxylesterase activity; phospholipase A2 activity (consuming 1,2-dipalmitoylphosphatidylcholine); phospholipase A2 activity consuming 1,2-dioleoylphosphatidylethanolamine)

## References
PMID 14702039, PMID 15489334, PMID 16177791